Pathway figure: Model for the switch from proliferation to differentiation in the eye disc
Paper: Transcription factor choice in the Hippo signaling pathway: homothorax and yorkie regulation of the microRNA bantam in the progenitor domain of the Drosophila eye imaginal disc. H. Wayne Peng, et al. Genes Dev. 2009 Oct 1;23(19):2307-2319. PMC2758742, F7
Possible Drosophila melanogaster genes, matched automatically to the figure's text: Mf, dpp, hth, hh, tsh, dac, eya, yki, sd

Caption: Model for the switch from proliferation to differentiation in the eye disc. Hth and Tsh are expressed in the progenitor domain where they repress retinal differentiation genes such as dac and eya and also up-regulate bantam expression in conjunction with Yki. Signals such as Dpp from the MF repress hth and tsh, allowing dac and eya to execute the differentiation program. In this region of the eye disc, Yki may work with other transcription factors such as Sd to regulate a different subset of Hippo pathway target genes.
